Caption: HER2 signaling pathway (Adapted from “HER2 Signaling Pathway”, by BioRender.com (2021). Retrieved from https://app.biorender.com/biorender-templates).
Paper: Spotlight on Trastuzumab Deruxtecan (DS-8201,T-DXd) for HER2 Mutation Positive Non-Small Cell Lung Cancer. Ibrahim Azar, et al. Lung Cancer (Auckl). 2021;12:103-114. PMC8507417, F1
Pathway figure: Spotlight on Trastuzumab Deruxtecan (DS-8201,T-DXd) for HER2 Mutation Positive Non-Small Cell Lung Cancer
